Organism: Homo sapiens

Regulation collected from pathway and interaction resources:
1. CDC20 (Cell division cycle protein 20 homolog) activates (majority of sources) or inhibits [this gene product] [ACSN, HINT, HPRD, Wang; PMID 10477750, 11402067, 11535616, 12640463, 15024386, 15279786, 15592459, 17303408, 17376779, 17498870, 17660363, 18022367, 18590585, 19154723, 19182530, 19503101, 7575488, 8824189, 9790499, 11553328, 16455800, 17360335, 19117984, 20080579, 22193957, 23007648, 23091007, 24781523, 24930963, 25161877, 25383541, 25669885, 25859049, 26387737, 26912231, 27114510, 27509861, 27522463, 27939943, 29517484, 31455778, 32076268, 32152539, 32307883, 35440621, 35952650]
2. ANAPC11 (Anaphase-promoting complex subunit 11) activates (majority of sources) or inhibits [this gene product] [ACSN, HINT, Wang; PMID 10477750, 11402067, 11535616, 12640463, 15024386, 15279786, 15592459, 17303408, 17376779, 17498870, 17660363, 18022367, 18590585, 19154723, 19182530, 19503101, 7575488, 8824189, 9790499, 10922056, 11739784, 12956947, 19475398, 20080579]
3. ANAPC1 (Anaphase-promoting complex subunit 1) activates (majority of sources) or inhibits [this gene product] [ACSN, HINT, HPRD-phos, Wang; PMID 10477750, 11402067, 11535616, 12640463, 15024386, 15279786, 15592459, 17303408, 17376779, 17498870, 17660363, 18022367, 18590585, 19154723, 19182530, 19503101, 7575488, 8824189, 9790499, 20080579, 22193957, 35440621, 11179223]
4. ANAPC2 (Anaphase-promoting complex subunit 2) activates (majority of sources) or inhibits [this gene product] [ACSN, HINT, Wang; PMID 10477750, 11402067, 11535616, 12640463, 15024386, 15279786, 15592459, 17303408, 17376779, 17498870, 17660363, 18022367, 18590585, 19154723, 19182530, 19503101, 7575488, 8824189, 9790499, 12956947, 20080579, 22193957, 27114510]
5. CDC27 (Cell division cycle protein 27 homolog) activates (majority of sources) or inhibits [this gene product] [ACSN, HINT, Wang; PMID 10477750, 11402067, 11535616, 12640463, 15024386, 15279786, 15592459, 17303408, 17376779, 17498870, 17660363, 18022367, 18590585, 19154723, 19182530, 19503101, 7575488, 8824189, 9790499, 16921029, 21186364, 27114510, 35440621]
6. ANAPC4 (Anaphase-promoting complex subunit 4) activates (majority of sources) or inhibits [this gene product] [ACSN, HINT, Wang; PMID 10477750, 11402067, 11535616, 12640463, 15024386, 15279786, 15592459, 17303408, 17376779, 17498870, 17660363, 18022367, 18590585, 19154723, 19182530, 19503101, 7575488, 8824189, 9790499, 20080579, 22193957, 25859049]
7. ANAPC5 (Anaphase-promoting complex subunit 5) activates (majority of sources) or inhibits [this gene product] [ACSN, HINT, Wang; PMID 10477750, 11402067, 11535616, 12640463, 15024386, 15279786, 15592459, 17303408, 17376779, 17498870, 17660363, 18022367, 18590585, 19154723, 19182530, 19503101, 7575488, 8824189, 9790499, 20080579, 22193957]
8. CDC16 (Cell division cycle protein 16 homolog) activates (majority of sources) or inhibits [this gene product] [ACSN, HINT, Wang; PMID 10477750, 11402067, 11535616, 12640463, 15024386, 15279786, 15592459, 17303408, 17376779, 17498870, 17660363, 18022367, 18590585, 19154723, 19182530, 19503101, 7575488, 8824189, 9790499, 20080579, 22193957]
9. CDC23 (Cell division cycle protein 23 homolog) activates (majority of sources) or inhibits [this gene product] [ACSN, HINT, Wang; PMID 10477750, 11402067, 11535616, 12640463, 15024386, 15279786, 15592459, 17303408, 17376779, 17498870, 17660363, 18022367, 18590585, 19154723, 19182530, 19503101, 7575488, 8824189, 9790499, 20080579, 22193957]
10. CDK1 (Cyclin-dependent kinase 1) activates [this gene product] [ACSN, HPRD, HPRD-phos, PhosphoPoint, PhosphoSite, REACH, SIGNOR, Sparser, dbPTM, iPTMnet, phosphoELM; PMID 12124778, 15279786, 15917306, 17303408, 17660363, 18590585, 19652693, 7575488, 9892021, 10656688, 18669648, 18767875, 19651622, 19664995, 20058876, 20068230, 20068231, 15302935, 16964243, 21937724]
11. ANAPC10 (Anaphase-promoting complex subunit 10) activates (majority of sources) or inhibits [this gene product] [ACSN, Wang; PMID 10477750, 11402067, 11535616, 12640463, 15024386, 15279786, 15592459, 17303408, 17376779, 17498870, 17660363, 18022367, 18590585, 19154723, 19182530, 19503101, 7575488, 8824189, 9790499]
12. ANAPC7 (Anaphase-promoting complex subunit 7) activates (majority of sources) or inhibits [this gene product] [ACSN, Wang; PMID 10477750, 11402067, 11535616, 12640463, 15024386, 15279786, 15592459, 17303408, 17376779, 17498870, 17660363, 18022367, 18590585, 19154723, 19182530, 19503101, 7575488, 8824189, 9790499]
13. CDC26 (Anaphase-promoting complex subunit CDC26) activates (majority of sources) or inhibits [this gene product] [ACSN, Wang; PMID 10477750, 11402067, 11535616, 12640463, 15024386, 15279786, 15592459, 17303408, 17376779, 17498870, 17660363, 18022367, 18590585, 19154723, 19182530, 19503101, 7575488, 8824189, 9790499]
14. PPP2CA (Serine/threonine-protein phosphatase 2A catalytic subunit alpha isoform) activates [this gene product] [ACSN, SIGNOR; PMID 10921877, 12370081, 16705156, 16885030, 16916641, 19890961, 21159657, 21376459, 24781523]
15. PPP2R2D (Serine/threonine-protein phosphatase 2A 55 kDa regulatory subunit B delta isoform) acts on [this gene product] [ACSN, Lit-BM-17; PMID 10921877, 12370081, 16705156, 16885030, 16916641, 19890961, 21159657, 21376459]
16. GSK3B (Glycogen synthase kinase-3 beta) inhibits [this gene product] [NetworKIN, PhosphoSite, SIGNOR; PMID 17570479, 21757741]
17. ANAPC1+ANAPC10+ANAPC11+ANAPC13+ANAPC2+ANAPC4+ANAPC5+ANAPC7+CDC16+CDC23+CDC26+CDC27 complex inhibits [this gene product] [SIGNOR; PMID 21596315]
18. APC+CDC20 complex inhibits [this gene product] [SPIKE; PMID 16647857]
19. CAMK2A (Calcium/calmodulin-dependent protein kinase type II subunit alpha) inhibits [this gene product] [PhosphoSite, SIGNOR; PMID 24781523]
20. CHEK1 (Serine/threonine-protein kinase Chk1) activates [this gene product] [SPIKE; PMID 16647857]
21. CHEK2 (Serine/threonine-protein kinase Chk2) activates [this gene product] [SPIKE; PMID 16647857]
22. E2F1 (Transcription factor E2F1) activates [this gene product] [SPIKE; PMID 19837943]
23. KLF6 (Krueppel-like factor 6) inhibits [this gene product] [SPIKE, Wang; PMID 20116377]
24. MAPK1 (Mitogen-activated protein kinase 1) activates [this gene product] [SIGNOR, iPTMnet; PMID 10906323]
25. MAPK3 (Mitogen-activated protein kinase 3) activates [this gene product] [SIGNOR, iPTMnet; PMID 10906323]
26. UBE4B (Ubiquitin conjugation factor E4 B) inhibits [this gene product] [SIGNOR; PMID 15611659]
27. Signalling regulators without a cited paper, each activates [this gene product]: ACVR1B, FAS, LYPLA1, PSMC3, TGFBR1, TNFRSF1A [KEGG]; EP300, HGF, POU2F1 [Wang]
28. Signalling regulators without a cited paper, each inhibits [this gene product]: ANAPC13 [Wang]; ANAPC1+ANAPC10+ANAPC11+ANAPC13+ANAPC2+ANAPC4+ANAPC5+ANAPC7+CDC16+CDC20+CDC23+CDC26+CDC27 [KEGG-MEDICUS]
29. SP1 (Transcription factor Sp1) induces transcription of [this gene product] [ExTRI, FANTOM4, TFactS, TRRUST, DoRothEA confidence A; PMID 12403781, 14644503, 18339849]
30. TP53 (Cellular tumor antigen p53) inhibits (majority of sources) or activates [this gene product] [ExTRI, NTNU.Curated, RegNetwork, TRED, TRRUST, DoRothEA confidence A; PMID 12355087, 12403781, 15016801]
31. CTNNB1 (Catenin beta-1) induces transcription of [this gene product] [TFactS; PMID 15514942, 16705313]
32. KLF6 (Krueppel-like factor 6) represses transcription of [this gene product] [ExTRI, TRRUST, DoRothEA confidence D; PMID 20116377, 23977008]
33. CUX1 (Homeobox protein cut-like 1) represses transcription of [this gene product] [Pavlidis2021; PMID 22209758]
34. CUX1 (Protein CASP) represses transcription of [this gene product] [Pavlidis2021; PMID 22209758]
35. E2F1 (Transcription factor E2F1) induces transcription of [this gene product] [ExTRI, NTNU.Curated, Pavlidis2021, TFactS, DoRothEA confidence D; PMID 19837943]
36. ESR1 (Estrogen receptor) regulates transcription of [this gene product] [HTRIdb; PMID 18414489]
37. FOXL2 (Forkhead box protein L2) represses transcription of [this gene product] [ExTRI, NTNU.Curated; PMID 23051594]
38. KLF10 (Krueppel-like factor 10) represses transcription of [this gene product] [ExTRI, NTNU.Curated; PMID 22234868]
39. NKX2-1 (Homeobox protein Nkx-2.1) induces transcription of [this gene product] [Pavlidis2021; PMID 22209758]
40. POU2F1 (POU domain, class 2, transcription factor 1) induces transcription of [this gene product] [ExTRI, NTNU.Curated; PMID 18550719]
41. RUNX2 (Runt-related transcription factor 2) induces transcription of [this gene product] [ExTRI, NTNU.Curated; PMID 15190888]
42. STAT3 (Signal transducer and activator of transcription 3) induces transcription of [this gene product] [ExTRI, NTNU.Curated; PMID 23416975]
43. TFDP1 (Transcription factor Dp-1) induces transcription of [this gene product] [ExTRI, NTNU.Curated; PMID 19837943]
44. YY1 (Transcriptional repressor protein YY1) represses transcription of [this gene product] [Pavlidis2021; PMID 22209758]
45. Transcription factors without a cited paper, each induces transcription of [this gene product]: SP3 [TFactS]
46. hsa-miR-300 targets the mRNA of [this gene product] [miRTarBase; PMID 33623402, 33624604]
47. hsa-miR-146a-3p targets the mRNA of [this gene product] [miRTarBase; PMID 27893422]
48. hsa-miR-186 targets the mRNA of [this gene product] [miRTarBase; PMID 23671127]
49. Ubiquitination at Lys9 by ANAPC1 [HPRD; PMID 11179223]
50. Dephosphorylation at Ser31 by PPP2CA [SIGNOR; PMID 24781523]
51. Phosphorylation at Ser31 by CAMK2A [PhosphoSite, SIGNOR; PMID 24781523]
52. Dephosphorylation at Thr66 by PPP2CA [SIGNOR; PMID 24781523]
53. Phosphorylation at Thr66 by CAMK2A [PhosphoSite, SIGNOR; PMID 24781523]
54. Dephosphorylation at Ser87 by PPP2CA [SIGNOR; PMID 24781523]
55. Phosphorylation at Ser87 by CAMK2A [PhosphoSite, SIGNOR; PMID 24781523]
56. Dephosphorylation at Ser89 by PPP2CA [SIGNOR; PMID 24781523]
57. Phosphorylation at Ser89 by CAMK2A [PhosphoSite, SIGNOR; PMID 24781523]
58. Phosphorylation at Ser165 by CDK1 [HPRD, KEA, PhosphoSite, REACH, SIGNOR, Sparser, dbPTM, phosphoELM; PMID 10656688, 18669648, 18767875, 19651622, 19664995, 20058876, 20068230, 20068231, 15302935, 16964243, 21937724]; MAPK3 [SIGNOR; PMID 10906323]; MAPK1 [SIGNOR; PMID 10906323]
59. Phosphorylation at Ser183 by GSK3B [PhosphoSite, SIGNOR; PMID 21757741]
60. Phosphorylation at Ser184 by GSK3B [PhosphoSite, SIGNOR; PMID 21757741]
61. Binding partners, no direction known: FZR1 [HINT, LMPID; PMID 10922056, 12956947, 16413484, 18485873, 18722180, 20080579, 21700221, 23091007, 23707760, 23708001, 24930963, 25490258, 25825779, 27114510, 27259151, 29549242, 29973362, 32393902, 34942047, 35440621, 35634770, 11179223]; PTTG1IP [HPRD, Lit-BM-17; PMID 10781616]; XRCC5+XRCC6 [SPIKE; PMID 11238996]; XRCC6 [HPRD, Lit-BM-17, SPIKE; PMID 11238996, 16713569]

Intercellular roles and location: intracellular

Target: PTTG1
Identifier: O95997
Protein name: Securin